One subsystem of iECB_1328, a genome-scale metabolic model of Escherichia coli B str. REL606: 10 reactions and 9 genes.

reaction | equation | compartment | EC | gene rule | PMID
Phosphoribosylpyrophosphate synthetase | ATP + Alpha-D-Ribose 5-phosphate <-> AMP + H+ + 5-Phospho-alpha-D-ribose 1-diphosphate | cytosol | 2.7.6.1 | prsA [ECB_01182] | -
ATP phosphoribosyltransferase | ATP + 5-Phospho-alpha-D-ribose 1-diphosphate -> Diphosphate + 1-(5-Phosphoribosyl)-ATP | cytosol | 2.4.2.17 | hisG [ECB_01921] | -
Phosphoribosyl-ATP pyrophosphatase | H2O + 1-(5-Phosphoribosyl)-ATP -> H+ + Diphosphate + 1-(5-Phosphoribosyl)-AMP | cytosol | 3.6.1.31 | hisI [ECB_01928] | -
Phosphoribosyl-AMP cyclohydrolase | H2O + 1-(5-Phosphoribosyl)-AMP -> 1-(5-Phosphoribosyl)-5-[(5-phosphoribosylamino)methylideneamino]imidazole-4-carboxamide | cytosol | 3.5.4.19 | hisI [ECB_01928] | -
1-(5-phosphoribosyl)-5-[(5-phosphoribosylamino)methylideneamino)imidazole-4-carboxamide isomerase | 1-(5-Phosphoribosyl)-5-[(5-phosphoribosylamino)methylideneamino]imidazole-4-carboxamide <-> 5-[(5-phospho-1-deoxyribulos-1-ylamino)methylideneamino]-1-(5-phosphoribosyl)imidazole-4-carboxamide | cytosol | 5.3.1.16 | hisA [ECB_01926] | -
Imidazole-glycerol-3-phosphate synthase | L-Glutamine + 5-[(5-phospho-1-deoxyribulos-1-ylamino)methylideneamino]-1-(5-phosphoribosyl)imidazole-4-carboxamide -> 5-Amino-1-(5-Phospho-D-ribosyl)imidazole-4-carboxamide + D-erythro-1-(Imidazol-4-yl)glycerol 3-phosphate + L-Glutamate + H+ | cytosol | 4.1.3.-, 2.4.2.- | hisH [ECB_01925] and hisF [ECB_01927] | -
Imidazoleglycerol-phosphate dehydratase | D-erythro-1-(Imidazol-4-yl)glycerol 3-phosphate -> H2O + 3-(Imidazol-4-yl)-2-oxopropyl phosphate | cytosol | 4.2.1.19 | hisB [ECB_01924] | -
Histidinol-phosphate transaminase | L-Glutamate + 3-(Imidazol-4-yl)-2-oxopropyl phosphate -> 2-Oxoglutarate + L-Histidinol phosphate | cytosol | 2.6.1.9 | hisC [ECB_01923] | -
Histidinol-phosphatase | H2O + L-Histidinol phosphate -> L-Histidinol + Phosphate | cytosol | 3.1.3.15 | hisB [ECB_01924] | -
Histidinol dehydrogenase | H2O + L-Histidinol + 2 NAD+ -> 3 H+ + L-Histidine + 2 NADH | cytosol | 1.1.1.23 | hisD [ECB_01922] | -

Subsystem: Histidine Metabolism